Type: complex
Organism: Homo sapiens

Curated causal relations that act on it:
- HECT E3 ligase (protein family: WWP2, AREL1, UBR5, HERC2, NEDD4, UBE3A, TRIP12, HERC3, UBE3C, HERC1, HERC4, HECTD3, HECTD2, HECW1, G2E3, UBE3B, HUWE1, HERC6, HACE1, ITCH, NEDD4L, WWP1, SMURF2, SMURF1, HECW2, HERC5, HECTD1, HECTD4) is a component of [this complex].
  Evidence (PMID 34199813; Homo sapiens): The ubiquitination process is mediated sequentially by three classes of enzymes consisting of a Ub-activating enzyme E1, a Ub-conjugating enzyme E2, and a Ub ligase E3. Ub is first activated by E1 in an adenosine 5′-triphosphate (ATP)-dependent manner to form a thioester-linked E1‒Ub conjugate. The activated Ub is then delivered to an E2 enzyme via a transthiolation reaction. Finally, an E3 enzyme, which can bind both a substrate and an E2‒Ub conjugate, mediates the covalent linkage of Ub to the target protein as a tag.
- Ubiquitin (protein family: UBB, UBC, RPS27A, UBA52) is a component of [this complex].
  Evidence (PMID 34199813; Homo sapiens): The ubiquitination process is mediated sequentially by three classes of enzymes consisting of a Ub-activating enzyme E1, a Ub-conjugating enzyme E2, and a Ub ligase E3. Ub is first activated by E1 in an adenosine 5′-triphosphate (ATP)-dependent manner to form a thioester-linked E1‒Ub conjugate. The activated Ub is then delivered to an E2 enzyme via a transthiolation reaction. Finally, an E3 enzyme, which can bind both a substrate and an E2‒Ub conjugate, mediates the covalent linkage of Ub to the target protein as a tag.

Regulated entity: Ub:HECT_E3
Identifier: SIGNOR-C518
Members: HECT E3 ligase, Ubiquitin